Curated chemical-gene interactions, Comparative Toxicogenomics Database
Organism: Homo sapiens

Interactions in context:
- the compound inhibits the reaction [[Ascorbic Acid co-treated with Copper Sulfate] results in decreased activity of PON1 protein] (PMID 12871208)

Effects on cell and tissue processes:
- the compound results in decreased cell growth, in Osteoblasts, Cell Line, Transformed (PMID 30142312)

Compound: erucic acid (MeSH C049811)
